PDCD10: innate immunity interactions
Curated in InnateDB. Organism: Homo sapiens.

- IRF8 interacts with PDCD10 (physical association; PDCD10 dna). chromatin immunoprecipitation assays, monocyte, histiocytic lymphoma cell, PMID 19801548